Caption: Predicted metabolic pathways of phylotype Tpq-Mel-01 in comparison with “Ca. Gastranaerophilus phascolarctosicola” and MEL.A1. Pathways found in more than one genome are highlighted with colors indicated below the pathway map. Missing pathways are shown in gray.
Paper: Phylogenetic Diversity and Single-Cell Genome Analysis of “Melainabacteria”, a Non-Photosynthetic Cyanobacterial Group, in the Termite Gut. Yuniar Devi Utami, et al. Microbes Environ. 2018 Mar;33(1):50-57. PMC5877343, F3
Pathway figure: Predicted metabolic pathways of phylotype Tpq-Mel-01 in comparison with “Ca
